Pathway: UMP biosynthesis via de novo pathway
Organism: Streptococcus pyogenes serotype M18 (strain MGAS8232)

Class: Pyrimidine metabolism

Member: Putative dihydroorotate dehydrogenase A (fumarate), gene pyrD (spyM18_1441), UniProt Q8P0C0, EC 1.3.98.1
  (S)-dihydroorotate + fumarate = orotate + succinate [RHEA:30059]
  Cofactors: FMN
  Location: Cytoplasm

Sub-pathway: (S)-dihydroorotate from bicarbonate
Step 1 of 3: Carbamoyl phosphate synthase small chain, gene carA (spyM18_0893), UniProt P58894, EC 6.3.5.5
  hydrogencarbonate + L-glutamine + 2 ATP + H2O = carbamoyl phosphate + L-glutamate + 2 ADP + phosphate + 2 H(+) [RHEA:18633]
  L-glutamine + H2O = L-glutamate + NH4(+) [RHEA:15889]
  Evidence for the pathway: by sequence model
Step 1 of 3: Carbamoyl phosphate synthase large chain, gene carB (spyM18_0895), UniProt P58941, EC 6.3.4.16, 6.3.5.5
  hydrogencarbonate + L-glutamine + 2 ATP + H2O = carbamoyl phosphate + L-glutamate + 2 ADP + phosphate + 2 H(+) [RHEA:18633]
  hydrogencarbonate + NH4(+) + 2 ATP = carbamoyl phosphate + 2 ADP + phosphate + 2 H(+) [RHEA:18029]
  Cofactors: Mg(2+), Mn(2+)
  Evidence for the pathway: by sequence model
Step 2 of 3: Aspartate carbamoyltransferase catalytic subunit, gene pyrB (spyM18_0892), UniProt Q8P1G1, EC 2.1.3.2
  carbamoyl phosphate + L-aspartate = N-carbamoyl-L-aspartate + phosphate + H(+) [RHEA:20013]
  Evidence for the pathway: by sequence model
Step 3 of 3: Dihydroorotase, gene pyrC (spyM18_0965), UniProt Q7CNB0, EC 3.5.2.3
  (S)-dihydroorotate + H2O = N-carbamoyl-L-aspartate + H(+) [RHEA:24296]
  Cofactors: Zn(2+)
  Evidence for the pathway: by sequence model

Sub-pathway: UMP from orotate
Step 1 of 2: Orotate phosphoribosyltransferase, gene pyrE (spyM18_0960), UniProt P65920, EC 2.4.2.10
  orotidine 5'-phosphate + diphosphate = orotate + 5-phospho-alpha-D-ribose 1-diphosphate [RHEA:10380]
  Cofactors: Mg(2+)
  Function: Catalyzes the transfer of a ribosyl phosphate group from 5-phosphoribose 1-diphosphate to orotate, leading to the formation of orotidine monophosphate (OMP).
  Evidence for the pathway: by sequence model
Step 2 of 2: Orotidine 5'-phosphate decarboxylase, gene pyrF (spyM18_0959), UniProt Q8P1C0, EC 4.1.1.23
  orotidine 5'-phosphate + H(+) = UMP + CO2 [RHEA:11596]
  Evidence for the pathway: by sequence model
